Compound: alpha-Methylfentanyl
KEGG compound C22792
Also called: N-[1-(alpha-Methylphenethyl)-4-piperidyl]propionanilide

Properties:
* Formula: C23H30N2O
* Exact mass: 350.2358
* Mol weight: 350.50

Classification:
* Narcotics and psychotropics in Japan [br08308.html] > Narcotics by Cabinet Order Article 1 (163 substances)

Cross-references:
* CAS: 79704-88-4
* PubChem: 497620147
